# VERT_ARF2-COL_DN

Organism: Arabidopsis thaliana
Source: PlantGSEA

Downregulated in arf2 Col (Table S4 PubmedID:18599455)

Genes (339):
AT5G66390, PRA7, RR5, CLO4, ATSDI1, PCS1, TTL1, AT3G62820, AT1G55240, PSAG, XTH15, GSTF4, HAI1, AT1G67910, CYCD3;1, LBD29, ATCSLA09, ENODL1, AT3G54750, CYP705A5, AT5G44440, PAP29, PER64, AT5G01790, PDCB1,
GTE7, BGLU19, GER3, AT3G29970, AT1G14730, AT4G11190, CYP81F4, AT5G17980, AT4G24780, HCA2, AT5G53590, AT3G01450, NAT7, SSL1, NS2, AT5G18970, MSRB5, AT5G02440, PA2, YUC8, AT2G27140, RTM1, SMO2-1, WRKY23, NAC074,
RACK1B_AT, SUS6, EXL5, MYB34, AT3G62110, UMAMIT4, AT2G18210, PGSIP5, ALS3, AT2G25790, AT4G18570, AT1G64700, AT5G10210, HB-7, LBD40, AT3G54400, AT5G46900, HAT2, AT3G09160, AT5G01075, LTP5, CYP708A2, MLP34, ACT1, AT1G44760,
AT1G55210, AT3G25290, AT1G49750, CEL2, SAUR27, DELTA-VPE, AT2G17500, FLA1, PCNA2, LHCB6, AT2G27360, ACT11, ENDO2, AT1G03820, AT3G23090, AT4G33550, PANK1, AT1G11670, CDEF1, AT2G18140, CESA2, AT5G57785, AT1G33811, LTL1, FLA13,
AT3G11690, AT5G23400, OFP18, CASP3, FLA15, AT4G23670, APR2, NUDT11, AT1G29520, AT4G38660, AT4G33960, LCR69, AT3G56200, AT5G57760, ARR6, AT1G49200, AGP13, PMEPCRF, AT5G10400, SCL8, AT1G29490, GSTU26, AT5G01090, AT4G34220, CLC-A,
AT5G19970, IAA6, AT3G14067, AT5G65360, AT5G22860, AT3G56370, AT4G12600, PAP17, AT5G02890, AT3G19030, SWEET3, ENODL15, RLP44, PAO4, AT5G10770, XTH7, PHOT1, AT1G19330, AT1G79520, AT5G44580, CASP1, NIK1, MSRB9, EXO, AT3G51670,
AT1G22885, AT3G06840, AT5G01740, DSEL, AT5G23820, LOL1, KCS4, AT4G02090, AT1G15260, AT1G52100, bbx23, AT4G18425, DIR1, AT3G10910, EXPB3, EXPA2, AT3G03270, UMAMIT29, AT5G26270, APR3, PDF1, AT3G53190, AT1G72140, AT4G22460, AT1G70470,
AT2G21220, TMO6, RVE2, PIN4, AT2G17850, AT1G68400, WAT1, SR1, LAX2, HB1, FTM1, AGP10, AT1G78860, AT1G04770, APT3, AT2G29620, AT1G28400, PSAH2, KAI2, AT5G48360, AT3G28040, GER1, DGR1, bHLH093, HSP60-2,
AT3G18280, KCS19, MIPS1, AT4G22490, E13L3, AT3G42570, MYB112, PYD4, EMB3142, AT1G27480, PAO5, AT1G04800, VHA-E3, CLH1, HTH, APC10, CYP705A12, EXPA4, VSP1, AT2G19880, AT1G17200, KT1, CWLP, DRP5A, GA20OX1,
HVA22E, SUS4, UMAMIT17, AGL87, ENODL17, CMT3, AT4G17470, SULTR1;2, RACK1C_AT, PP2-B5, AT2G20080, AT5G61340, AT2G41480, TRN2, SVB, ADH1, AT1G72200, HTA6, AT5G16030, AT4G10270, KLCR2, OLEO3, AT5G67020, PAP20, AT4G11610,
FNR2, FSD1, AT5G26150, TPPI, AT1G13130, GALS1, AT3G05400, AT1G30750, ICS2, GH9B14, AT4G37445, CYP709B2, AT5G55620, AT2G16005, AT2G44940, MC9, PSAO, AT1G09200, AT4G29270, CYP82F1, AT3G53250, AT5G24580, AT2G28790, P1R1, AT5G40630,
AT2G22930, AT2G18980, GPAT3, AT3G46700, CSLD5, AT4G19420, AT5G60670, PSAK, GH3.3, KAT1, AT5G13140, MYB88, CSP41A, ARF2, AT3G10610, NPQ4, PME61, AT5G20885, EBP, AT5G35740, AT2G32430, CYP710A2, AT1G71740, AT2G39430, AT1G77700,
AT5G48500, AT4G18970, GPK1, LHCB3, AT1G78060, AT5G02760, XTH16, ARAB-1, AT2G42990, AS1, WSD1, ABCG19, ADS1, AT5G14120, PSK2, AT5G20740, AT3G54080, XTH17, LCR68, RGLG3, AT1G55260, KNAT7, MEE59, HIPP25, PRP2,
AT4G39320, LAC3, AT5G60760, AT1G76220, AT3G23930, IGMT5, AT5G22460, AT4G25780, JR1, LAX3, LHCB2.3, AT4G11310, CA1, BG_PPAP

Collection: Literature
